MLX: innate immunity interactions
Curated in InnateDB. Organism: Homo sapiens.

AES interacts with MLX (physical association). two hybrid, PMID 25416956
APP interacts with MLX (physical association). protein array, PMID 21832049